an NDP-D-ribose (cpd43644) in ModelSEED biochemistry

formula C10H16O13P2R2, charge -2; SMILES *[C@@H]1[C@H](O)[C@@H](COP(=O)([O-])OP(=O)([O-])OC2O[C@H](CO)[C@@H](O)[C@H]2O)O[C@H]1*

Synonyms: NDP-D-ribofuranose; NDP-ribose; a nucleotide diphosphate D-ribose

MetaCyc CPD-23804

Consumed in:
- an NDP-D-ribose + beta-D-Gal-(1->4)-alpha-D-GlcNAc-(1->4)-beta-D-Gal-(1->3)-alpha-D-GlcNAc-PP-undecaprenol <=> Nucleoside-Diphosphates + beta-D-Ribf-(1->4)-beta-D-Gal-(1->4)-alpha-D-GlcNAc-(1->4)-beta-D-Gal-(1->3)-alpha-D-GlcNAc-PP-Und (rxn57723)
- an NDP-D-ribose + beta-D-GlcA-(1->4)-alpha-D-Gal-(1->6)-alpha-D-Man-(1->2)-alpha-D-Man-(1->3)-alpha-D-GalNAc-PP-Und <=> Nucleoside-Diphosphates + beta-D-Ribf-(1->4)-beta-D-GlcA-(1->4)-alpha-D-Gal-(1->6)-alpha-D-Man-(1->2)-alpha-D-Man-(1->3)-alpha-D-GalNAc-PP-Und (rxn58778)
- an NDP-D-ribose + alpha-D-GalNAc-(1->3)-alpha-D-GlcNAc-PP-Und <=> Nucleoside-Diphosphates + beta-D-Ribf-(1->4)-alpha-D-GalNAc-(1->3)-alpha-D-GlcNAc-PP-Und (rxn59032)
- an NDP-D-ribose + alpha-L-Fuc-(1->2)-beta-D-Gal-(1->3)-alpha-D-GlcNAc-PP-undecaprenol <=> Nucleoside-Diphosphates + beta-D-Ribf-(1->4)-[alpha-L-Fuc-(1->2)]-beta-D-Gal-(1->3)-alpha-D-GlcNAc-PP-undecaprenol (rxn59644)
- beta-D-Gal-(1->3)-alpha-D-GalNAc-diphospho-ditrans,octacis-undecaprenol + an NDP-D-ribose <=> Nucleoside-Diphosphates + beta-D-Ribf-(1->4)-beta-D-Gal-(1->3)-alpha-D-GalNAc-diphospho-ditrans,octacis-undecaprenol (rxn60713)